Pathway figure: Schematic presentation of carotenoid, sterol, and fatty acid synthesis pathway in M
Paper: Redirecting Metabolic Flux towards the Mevalonate Pathway for Enhanced β-Carotene Production in M. circinelloides CBS 277.49. Tahira Naz, et al. Biomed Res Int. 2020;2020:8890269. PMC7785371, F1

Caption: Schematic presentation of carotenoid, sterol, and fatty acid synthesis pathway in M. circinelloides.
